One subsystem of iND750, a genome-scale metabolic model of Saccharomyces cerevisiae S288C: 55 reactions and 35 genes.

- H+ + Indolepyruvate <-> CO2 + Indole 3 acetaldehyde in the cytosol. Indole 3 pyruvate decarboxylase (EC 4.1.1.74, 4.1.1.43), encoded by ARO10. Rhea 18018, 18017; KEGG R01974; MetaNetX MNXR100837.
- H2O + Indole 3 acetaldehyde + NADP+ -> 2 H+ + Indole 3 acetate + NADPH in the cytosol. Aldehyde dehydrogenase  indole 3 acetaldehyde  NADP (EC 1.2.1.5), encoded by ALD6. MetaNetX MNXR95746.
- Acetyl-CoA + Spermidine -> N1-Acetylspermidine + CoA + H+ in the cytosol. Spermidine acetyltransferase (EC 2.3.1.57), no gene assigned. Rhea 28153, 28151; MetaNetX MNXR104491.
- N1-Acetylspermidine + H2O + O2 -> 3 Aminopropanal + N Acetylputrescine + Hydrogen peroxide in the cytosol. Polyamine oxidase, no gene assigned. Rhea 26027, 26028; MetaNetX MNXR103057.
- H2O + NAD+ + Phenylacetaldehyde -> 2 H+ + NADH + Phenylacetic acid in the cytosol. Aldehyde dehydrogenase (phenylacetaldehyde, NAD) (EC 1.2.1.5, 1.2.1.39), encoded by ALD2 or ALD3. Rhea 21392, 21395; KEGG R02536; MetaNetX MNXR95743.
- H2O + Indole 3 acetaldehyde + NAD+ -> 2 H+ + Indole 3 acetate + NADH in the mitochondria. Aldehyde dehydrogenase  indole 3 acetaldehyde  NAD   mitochondrial (EC 1.2.1.3), encoded by ALD4. Rhea 30868, 30869; KEGG R02678; MetaNetX MNXR95744.
- H2O + Indole 3 acetaldehyde + NADP+ -> 2 H+ + Indole 3 acetate + NADPH in the mitochondria. Aldehyde dehydrogenase  indole 3 acetaldehyde  NADP   mitochondrial (EC 1.2.1.5), encoded by ALD5 or ALD4. MetaNetX MNXR95746.
- Acetaldehyde + H2O + NAD+ -> Acetate + 2 H+ + NADH in the mitochondria. Aldehyde dehydrogenase  acetylaldehyde  NAD   mitochondrial (EC 1.2.1.3, 1.2.1.5), encoded by ALD4. Rhea 25294, 25297; KEGG R00710; MetaNetX MNXR95749.
- Acetaldehyde + H2O + NADP+ -> Acetate + 2 H+ + NADPH in the cytosol. Aldehyde dehydrogenase (acetaldehyde, NADP) (EC 1.2.1.4, 1.2.1.-, 1.2.1.5), encoded by ALD6. Rhea 25298, 25300; KEGG R00711; MetaNetX MNXR95750.
- Acetaldehyde + H2O + NADP+ -> Acetate + 2 H+ + NADPH in the mitochondria. Aldehyde dehydrogenase  acetylaldehyde  NADP   mitochondrial (EC 1.2.1.4, 1.2.1.-, 1.2.1.5), encoded by ALD4. Rhea 25298, 25300; KEGG R00711; MetaNetX MNXR95750.
- H2O + 2 Phenylacetamide -> Ammonium + Phenylacetic acid in the cytosol. Amidase (EC 3.5.1.11, 3.5.1.4), encoded by AMD2. KEGG R02540; MetaNetX MNXR95813.
- H2O + Indole 3 acetamide -> Indole 3 acetate + Ammonium in the cytosol. Amidase (EC 3.5.1.4), encoded by AMD2. Rhea 34373, 34371; KEGG R03096; MetaNetX MNXR95814.
- 2 Hydrogen peroxide -> 2 H2O + O2 in the cytosol. Catalase (EC 1.11.1.21, 1.11.1.6), encoded by CTT1. Rhea 20309, 20310; KEGG R00009; MetaNetX MNXR96455.
- 2 Hydrogen peroxide -> 2 H2O + O2 in the peroxisome/glyoxysome. Catalase A  peroxisomal (EC 1.11.1.21, 1.11.1.6), encoded by CTA1. Rhea 20309, 20310; KEGG R00009; MetaNetX MNXR96455.
- D-Erythrose 4-phosphate + H2O + Phosphoenolpyruvate -> 2-Dehydro-3-deoxy-D-arabino-heptonate 7-phosphate + Phosphate in the cytosol. 3-deoxy-D-arabino-heptulosonate 7-phosphate synthetase (EC 2.5.1.54), encoded by ARO4 or ARO3. Rhea 14718, 14719; KEGG R01826; MetaNetX MNXR97218.
- 2-Dehydro-3-deoxy-D-arabino-heptonate 7-phosphate -> 3-Dehydroquinate + Phosphate in the cytosol. 3-dehydroquinate synthase (EC 4.2.3.4), encoded by ARO1. Rhea 21968, 21970; KEGG R03083; MetaNetX MNXR97447.
- 3-Dehydroquinate -> 3-Dehydroshikimate + H2O in the cytosol. 3-dehydroquinate dehydratase, irreversible (EC 4.2.1.10), encoded by ARO1. Rhea 21099, 21097; KEGG R03084; MetaNetX MNXR97449.
- 3-Dehydroshikimate + H+ + NADPH -> NADP+ + Shikimate in the cytosol. Shikimate dehydrogenase (EC 1.1.1.25, 1.1.1.282), encoded by ARO1. Rhea 17739, 17738; KEGG R02413; MetaNetX MNXR104378.
- ATP + Shikimate -> ADP + H+ + Shikimate 5-phosphate in the cytosol. Shikimate kinase (EC 2.7.1.71), encoded by ARO1. Rhea 13121, 13122; KEGG R02412; MetaNetX MNXR104379.
- Phosphoenolpyruvate + Shikimate 5-phosphate -> 5-O-(1-Carboxyvinyl)-3-phosphoshikimate + Phosphate in the cytosol. 3-phosphoshikimate 1-carboxyvinyltransferase (EC 2.5.1.19), encoded by ARO1. Rhea 21259, 21257; KEGG R03460; MetaNetX MNXR103226.
- 5-O-(1-Carboxyvinyl)-3-phosphoshikimate -> Chorismate + Phosphate in the cytosol. Chorismate synthase (EC 4.2.3.5), encoded by ARO2. Rhea 21020, 21023; KEGG R01714; MetaNetX MNXR96709.
- Chorismate -> Prephenate in the cytosol. Chorismate mutase (EC 5.4.99.5), encoded by ARO7. Rhea 13897, 13899; KEGG R01715; MetaNetX MNXR96708.
- NAD+ + Prephenate -> 3-(4-Hydroxyphenyl)pyruvate + CO2 + NADH in the cytosol. Prephenate dehydrogenase (EC 1.3.1.12), no gene assigned. Rhea 13872, 13870; KEGG R01728; MetaNetX MNXR103121.
- 3-(4-Hydroxyphenyl)pyruvate + O2 -> CO2 + Homogentisate in the cytosol. 4 Hydroxyphenylpyruvateoxygen oxidoreductase (EC 1.13.11.27), no gene assigned. Rhea 16192, 16190; KEGG R02521; MetaNetX MNXR94843.
- Homogentisate + O2 -> 4 Maleylacetoacetate + H+ in the cytosol. Homogentisateoxygen 1 2 oxidoreductase  decyclizing (EC 1.13.11.5), no gene assigned. Rhea 15450, 15449; KEGG R02519; MetaNetX MNXR100628.
- 4 Maleylacetoacetate -> 4 Fumarylacetoacetate in the cytosol. Maleylacetoacetate isomerase (EC 5.2.1.2), no gene assigned. Rhea 14817, 14818; KEGG R03181; MetaNetX MNXR101325.
- 4 Fumarylacetoacetate + H2O -> Acetoacetate + Fumarate + H+ in the cytosol. Fumarylacetoacetase (EC 3.7.1.2), no gene assigned. Rhea 10246, 10247; KEGG R01364; MetaNetX MNXR99706.
- 2-Oxoglutarate + L-Tyrosine <-> 3-(4-Hydroxyphenyl)pyruvate + L-Glutamate in the cytosol. Tyrosine transaminase (EC 2.6.1.57, 2.6.1.5, 2.6.1.9, 2.6.1.1), encoded by AAT2. Rhea 15094, 15096; KEGG R00734; MetaNetX MNXR105000.
- 3-(4-Hydroxyphenyl)pyruvate + L-Glutamate -> 2-Oxoglutarate + L-Tyrosine in the cytosol. Tyrosine transaminase  irreversible (EC 2.6.1.57, 2.6.1.5, 2.6.1.9, 2.6.1.1), encoded by ARO9 or ARO8. Rhea 15094, 15096; KEGG R00734; MetaNetX MNXR105000.
- 2-Oxoglutarate + L-Phenylalanine <-> L-Glutamate + Phenylpyruvate in the cytosol. Phenylalanine transaminase (EC 2.6.1.57, 2.6.1.5, 2.6.1.9, 2.6.1.1), encoded by ARO9. Rhea 25153, 25155; KEGG R00694; MetaNetX MNXR126234.
- ATP + TRNA(Tyr) + L-Tyrosine -> AMP + Diphosphate + L-Tyrosyl-tRNA(Tyr) in the cytosol. Tyrosyl-tRNA synthetase (EC 6.1.1.1), encoded by TYS1. KEGG R02918; MetaNetX MNXR105001.
- NADP+ + Prephenate -> 3-(4-Hydroxyphenyl)pyruvate + CO2 + NADPH in the cytosol. Prephenate dehydrogenase  NADP (EC 1.3.1.13), encoded by TYR1. Rhea 21640, 21641; KEGG R01730; MetaNetX MNXR103122.
- H+ + Prephenate -> CO2 + H2O + Phenylpyruvate in the cytosol. Prephenate dehydratase (EC 4.2.1.91, 4.2.1.51), encoded by PHA2. Rhea 21648, 21649; KEGG R01373; MetaNetX MNXR126086.
- D-Erythrose 4-phosphate + H2O + Phosphoenolpyruvate -> 2-Dehydro-3-deoxy-D-arabino-heptonate 7-phosphate + Phosphate in the mitochondria. 2 deoxy D arabino heptulosonate 7 phosphate synthetase  mitochondrial (EC 2.5.1.54), encoded by ARO3. Rhea 14718, 14719; KEGG R01826; MetaNetX MNXR97218.
- Acetyl-CoA + Spermine -> N1 Acetylspermine + CoA + H+ in the cytosol. Diamine transaminase (EC 2.3.1.57), no gene assigned. Rhea 33101, 33102; MetaNetX MNXR97455.
- N1 Acetylspermine + H2O + O2 -> N1-Acetylspermidine + 3 Aminopropanal + Hydrogen peroxide in the cytosol. Poylamine oxidase (EC 1.5.3.16), no gene assigned. Rhea 16133, 16136; MetaNetX MNXR103058.
- ATP + L-Phenylalanine + TRNA(Phe) -> AMP + L-Phenylalanyl-tRNA(Phe) + Diphosphate in the cytosol. Phenylalanyl-tRNA synthetase (EC 6.1.1.20), encoded by FRS1 and FRS2. KEGG R03660; MetaNetX MNXR102634.
- ATP + L-Phenylalanine + TRNA(Phe) -> AMP + L-Phenylalanyl-tRNA(Phe) + Diphosphate in the mitochondria. Phenylalanyl tRNA synthetase  mitochondrial (EC 6.1.1.20), encoded by MSF1. KEGG R03660; MetaNetX MNXR102634.
- ATP + TRNA(Trp) + L-Tryptophan -> AMP + Diphosphate + L-Tryptophanyl-tRNA(Trp) in the mitochondria. Tryptophanyl tRNA synthetase  mitochondrial (EC 6.1.1.2), encoded by MSW1. KEGG R03664; MetaNetX MNXR104948.
- 3-(4-Hydroxyphenyl)pyruvate + L-Glutamate <-> 2-Oxoglutarate + L-Tyrosine in the mitochondria. Tyrosine transaminase  irreversible  mitochondrial (EC 2.6.1.57, 2.6.1.5, 2.6.1.9, 2.6.1.1), encoded by AAT1. Rhea 15094, 15096; KEGG R00734; MetaNetX MNXR105000.
- ATP + TRNA(Tyr) + L-Tyrosine -> AMP + Diphosphate + L-Tyrosyl-tRNA(Tyr) in the mitochondria. Tyrosyl tRNA synthetase  mitochondrial (EC 6.1.1.1), encoded by MSY1. KEGG R02918; MetaNetX MNXR105001.
- 3-(4-Hydroxyphenyl)pyruvate + L-Glutamate <-> 2-Oxoglutarate + L-Tyrosine in the peroxisome/glyoxysome. Tyrosine transaminase  irreversible  peroxisomal (EC 2.6.1.57, 2.6.1.5, 2.6.1.9, 2.6.1.1), encoded by AAT2. Rhea 15094, 15096; KEGG R00734; MetaNetX MNXR105000.
- Anthranilate + 5-Phospho-alpha-D-ribose 1-diphosphate -> Diphosphate + N-(5-Phospho-D-ribosyl)anthranilate in the cytosol. Anthranilate phosphoribosyltransferase (EC 2.4.2.18), encoded by TRP4. Rhea 11771, 11770; KEGG R01073; MetaNetX MNXR95842.
- N-(5-Phospho-D-ribosyl)anthranilate -> 1-(2-Carboxyphenylamino)-1-deoxy-D-ribulose 5-phosphate in the cytosol. Phosphoribosylanthranilate isomerase (irreversible) (EC 5.3.1.24), encoded by TRP1. Rhea 21543, 21542; KEGG R03509; MetaNetX MNXR103156.
- 1-(2-Carboxyphenylamino)-1-deoxy-D-ribulose 5-phosphate + H+ -> C'-(3-Indolyl)-glycerol 3-phosphate + CO2 + H2O in the cytosol. Indole-3-glycerol-phosphate synthase (EC 4.1.1.48), encoded by TRP3. Rhea 23476, 23479; KEGG R03508; MetaNetX MNXR100814.
- C'-(3-Indolyl)-glycerol 3-phosphate + L-Serine -> Glyceraldehyde 3-phosphate + H2O + L-Tryptophan in the cytosol. Tryptophan synthase (indoleglycerol phosphate) (EC 4.2.1.20), encoded by TRP5. Rhea 10535, 10533; KEGG R02722; MetaNetX MNXR104343.
- O2 + L-Tryptophan -> L Formylkynurenine in the cytosol. L Tryptophanoxygen 2 3 oxidoreductase  decyclizing (EC 1.13.11.52, 1.13.11.11), encoded by BNA2. Rhea 24537, 24539; KEGG R00678; MetaNetX MNXR104944.
- L Formylkynurenine + H2O -> L Kynurenine + Formate + H+ in the cytosol. N Formyl L kynurenine amidohydrolase (EC 3.5.1.9), no gene assigned. Rhea 13009, 13010; KEGG R01959; MetaNetX MNXR99596.
- L Kynurenine + H2O -> L-Alanine + Anthranilate + H+ in the cytosol. Kynureninase (EC 3.7.1.3), encoded by BNA5. Rhea 16813, 16814; KEGG R00987; MetaNetX MNXR100946.
- L Kynurenine + H+ + NADPH + O2 -> H2O + 3 Hydroxy L kynurenine + NADP+ in the cytosol. Kynurenine 3 monooxygenase (EC 1.14.13.9), encoded by BNA4. Rhea 20545, 20548; KEGG R01960; MetaNetX MNXR100947.
- H2O + 3 Hydroxy L kynurenine -> 3 Hydroxyanthranilate + L-Alanine in the cytosol. 3 Hydroxy L kynurenine hydrolase (EC 3.7.1.3), encoded by BNA5. Rhea 25145, 25143; KEGG R02668; MetaNetX MNXR100656.
- 3 Hydroxyanthranilate + O2 -> 2 Amino 3 carboxymuconate semialdehyde + H+ in the cytosol. 3 hydroxyanthranilate 3 4 dioxygenase (EC 1.13.11.6), encoded by BNA1. Rhea 17956, 17954; KEGG R02665; MetaNetX MNXR94889.
- 2 Amino 3 carboxymuconate semialdehyde + H+ -> 2-Aminomuconate 6-semialdehyde + CO2 in the cytosol. Picolinic acid decarboxylase (EC 4.1.1.45), no gene assigned. Rhea 16557, 16560; KEGG R04323; MetaNetX MNXR102410.
- 2-Aminomuconate 6-semialdehyde + H2O + NAD+ -> 2-Aminomuconate + 2 H+ + NADH in the cytosol. Aminomuconate-semialdehyde dehydrogenase (EC 1.2.1.32), no gene assigned. Rhea 14471, 14470; KEGG R03889; MetaNetX MNXR95796.
- ATP + TRNA(Trp) + L-Tryptophan -> AMP + Diphosphate + L-Tryptophanyl-tRNA(Trp) in the cytosol. Tryptophanyl-tRNA synthetase (EC 6.1.1.2), encoded by WRS1. KEGG R03664; MetaNetX MNXR104948.

Genes: TRP4, BNA1, ARO10, BNA5, BNA4, ARO1, ALD2, ALD3, ALD4, ALD6, ALD5, AMD2, CTT1, CTA1, ARO7, ARO2, ARO4, ARO3, TRP3, ARO9, FRS1, FRS2, MSF1, TYR1, PHA2, TRP1, BNA2, TRP5, WRS1, MSW1, AAT2, ARO8, AAT1, TYS1, MSY1

Subsystem: Tyrosine, Tryptophan, and Phenylalanine Metabolism